SLC39A1 (solute carrier family 39 (zinc transporter), member 1)
Signalling relations curated in SPIKE. Organism: Homo sapiens.

- Interacts with: PLEKHM2 (Y2H) [PMID 17145710]